An enzyme

[Reaction]
* fumitremorgin B + 2-oxoglutarate + 2 O2 + reduced acceptor = verruculogen + succinate + CO2 + H2O + acceptor

[Reactions in KEGG]
* Fumitremorgin B + 2-Oxoglutarate + 2 Oxygen + Reduced acceptor <=> Verruculogen + Succinate + CO2 + H2O + Acceptor (R10445)

[Substrates]
* fumitremorgin B; 2-oxoglutarate; O2; reduced acceptor

[Products]
* verruculogen; succinate; CO2; H2O; acceptor

[Pathways]
* Staurosporine biosynthesis (map00404)
* Metabolic pathways (map01100)
* Biosynthesis of secondary metabolites (map01110)

Name of this enzyme: verruculogen synthase
EC 1.14.11.38
Class: Oxidoreductases > Acting on paired donors, with incorporation or reduction of molecular oxygen > With 2-oxoglutarate as one donor, and incorporation of one atom of oxygen into each donor
Systematic name: fumitremorgin B,2-oxoglutarate:oxygen oxidoreductase (verruculogen-forming)
Also called: fmtF (gene name); FmtOx1

[Comment]
* Requires Fe2+ and ascorbate. Found in the fungus Aspergillus fumigatus. Both atoms of a dioxygen molecule are incorporated into verruculogen [1,2]. Involved in the biosynthetic pathways of several indole alkaloids such as fumitremorgin A.

[Orthologs]
* verruculogen synthase (FTMF, K17825)

[History]
* EC 1.14.11.38 created 2013

[References]
* Steffan N et al. FtmOx1, a non-heme Fe(II) and alpha-ketoglutarate-dependent dioxygenase, catalyses the endoperoxide formation of verruculogen in Aspergillus fumigatus. Org Biomol Chem 7:4082-7 (2009) PMID:19763315
* Kato N et al. Gene disruption and biochemical characterization of verruculogen synthase of Aspergillus fumigatus. Chembiochem 12:711-4 (2011) PMID:21404415
